Carbazole (cpd05039) in ModelSEED biochemistry

formula C12H9N, charge 0, mass 167.0; SMILES c1ccc2c(c1)[nH]c1ccccc12; InChIKey UJOBWOGCFQCDNV-UHFFFAOYSA-N

Synonyms: 9-azafluorene; 9H carbazole; 9H-CARBAZOLE; 9H-Carbazole; 9H-carbazole; dibenzo[b,d]pyrrole; dibenzopyrrole; diphenylenimide

KEGG C08060; MetaCyc CPD-12475; ChEBI 27543

Consumed in:
- NADH + O2 + H+ + Carbazole => NAD + 2'-Aminobiphenyl-2,3-diol (rxn03714, EC 1.14.12.22)
- NADPH + O2 + H+ + Carbazole => NADP + 2'-Aminobiphenyl-2,3-diol (rxn16354, EC 1.14.12.22)
- O2 + H+ + Carbazole + NADH-P-OR-NOP <=> 2'-Aminobiphenyl-2,3-diol + NAD-P-OR-NOP (rxn21900, EC 1.14.12.22)